Reaction: isochorismate (MNXM799) [side 1] = isochorismate (MNXM799) [side 2]
Mass and charge balanced. Transport between compartments.
Compounds:
- isochorismate (MNXM799; chebi:29780), C10H8O6, charge -2, SMILES C=C(O[C@H]1C=CC=C(C(=O)[O-])[C@@H]1O)C(=O)[O-]

The same reaction in each source database:
- ModelSEED: Isochorismate [outside] = Isochorismate [inside]
- ModelSEED: Isochorismate [inside] = Isochorismate [outside]
- VMH: Isochorismate [extracellular] => Isochorismate [periplasm]
- VMH: Isochorismate [extracellular] => Isochorismate [cytosol]
- VMH: Isochorismate [periplasm] => Isochorismate [cytosol]

Names: TRANS-RXNBWI-115429.ce; TRANS-RXNBWI-115429.cm; TR_met912_c_p

Source identifiers: ModelSEED rxn29879, ModelSEED rxn31844, ModelSEED rxn38731, VMH ICHORtex, VMH tICHOR, VMH tICHORpp
MetaNetX MNXR179063
